DEFA1: innate immunity interactions
Curated in InnateDB. Organism: Homo sapiens.

Cleavage reaction involving DEFA1 and MMP7 (cleavage reaction; MMP7 as enzyme, DEFA1 as enzyme target). protease assay, PMID 19181662
Cleavage reaction involving MMP14 and DEFA1 (cleavage reaction; MMP14 as enzyme, DEFA1 as enzyme target). protease assay, PMID 19181662
Complex of 103 interactors (physical association). anti bait coimmunoprecipitation, peripheral blood, PMID 22278372
DEFA1 interacts with SFTPA1 (physical association). pull down, mature neutrophil, peripheral blood, PMID 21204009